Aminoethanol (cpd00162) in ModelSEED biochemistry

formula C2H8NO, charge 1, mass 62.0; SMILES [NH3+]CCO; InChIKey HZAXFHJVJLSVMW-UHFFFAOYSA-O

Synonyms: 2-Hydroxyethylamine; 2-aminoethanol; 2-hydroxyethan-1-aminium; 2-hydroxyethanaminium; Ethanolamine; colamine; ethanol-amine; ethanolamine

KEGG C00189; MetaCyc ETHANOL-AMINE; ChEBI 57603; BiGG etha

Formed in:
- H2O + Glycerophosphoethanolamine => H+ + Glycerol-3-phosphate + Aminoethanol (rxn01073, EC 3.1.4.2, 3.1.4.46)
- H2O2 + Ciliatine => Phosphate + H+ + Aminoethanol (rxn02962, EC 4.99.1.-)
- H2O + Phosphoethanolamine <=> Phosphate + Aminoethanol (rxn04683, EC 3.1.3.75)
- H+ [outside] + Aminoethanol [outside] <=> H+ [inside] + Aminoethanol [inside] (rxn05551, EC 2.A.3.5.-)
- H2O + N-(Long-chain-acyl)ethanolamine <=> Aminoethanol + Long-chain carboxylate (rxn06084, EC 3.5.1.60)
- H2O + Phosphatidylethanolamine <=> H+ + Aminoethanol + 1,2-diacyl-sn-glycerol 3-phosphate (rxn06086, EC 3.1.4.4)
- H2O + 1-Alkyl-sn-glycero-3-phosphoethanolamine <=> H+ + Aminoethanol + 1-Alkyl-sn-glycero-3-phosphate (rxn06665, EC 3.1.4.39)
- L-Serine + Phosphatidylethanolamine <=> Aminoethanol + ps_BS (rxn07254, EC 2.7.8.29)
- H2O + Plasmenylethanolamine <=> H+ + Aminoethanol + 2-Acyl-1-(1-alkenyl)-sn-glycero-3-phosphate (rxn07262, EC 3.1.4.4)
- Choline + Plasmenylethanolamine <=> Aminoethanol + Plasmenylcholine (rxn07263, EC 2.6.-.-)
- H2O + 1-Alkenylglycerophosphoethanolamine <=> H+ + Aminoethanol + 1-(1-Alkenyl)-sn-glycero-3-phosphate (rxn07265, EC 3.1.4.39)
- Aminoethanol [inside] <=> Aminoethanol [outside] (rxn08424)
- H+ [outside] + Aminoethanol [third compartment] <=> H+ [inside] + Aminoethanol [inside] (rxn12419)
- H2O + Anandamide <=> Aminoethanol + Arachidonate (rxn16378, EC 3.5.1.99)
- H2O + 1-Alkyl-sn-glycero-3-phosphoethanolamine <=> H+ + Aminoethanol + 1-Alkyl-sn-glycerol-3-phosphates (rxn17874, EC 3.1.4.39)
- H2O + CPD-571 <=> Aminoethanol + Long-Chain-Carboxylates (rxn18164, EC 3.5.1.60)
- L-Serine + L-1-PHOSPHATIDYL-ETHANOLAMINE <=> Aminoethanol + L-1-PHOSPHATIDYL-SERINE (rxn23676, EC 2.7.8.29)
- L-Serine + 1-Hexadecanoyl-2-(9Z-octadecenoyl)-sn-glycero-3-phosphoethanolamine <=> Aminoethanol + 1-Hexadecanoyl-2-(9Z-octadecenoyl)-sn-glycero-3-phosphoserine (rxn23677, EC 2.7.8.29)
- L-Serine + 1-16:0-2-18:2-phosphatidylethanolamine <=> Aminoethanol + 1-16:0-2-18:2-phosphatidylserine (rxn23678, EC 2.7.8.29)
- L-Serine + 1-16:0-2-18:3-phosphatidylethanolamine <=> Aminoethanol + 1-16:0-2-18:3-phosphatidylserine (rxn23679, EC 2.7.8.29)
- L-Serine + 1-(9Z-hexadecenoyl)-2-(9Z,12Z,15Z-octadecatrienoyl)-sn-glycero-3-phosphoethanolamine <=> Aminoethanol + 1-(9Z-hexadecenoyl)-2-(9Z,12Z,15Z-octadecatrienoyl)-sn-glycero-3-phosphoserine (rxn23680, EC 2.7.8.29)
- L-Serine + 1-18:0-2-18:1-phosphatidylethanolamine <=> Aminoethanol + 1-18:0-2-18:1-phosphatidylserine (rxn23681, EC 2.7.8.29)
- L-Serine + 1-18:0-2-18:2-phosphatidylethanolamine <=> Aminoethanol + 1-18:0-2-18:2-phosphatidylserine (rxn23682, EC 2.7.8.29)
- L-Serine + 1-18:0-2-18:3-phosphatidylethanolamine <=> Aminoethanol + 1-18:0-2-18:3-phosphatidylserine (rxn23683, EC 2.7.8.29)
- L-Serine + 1-(9Z-octadecenoyl)-2-(9Z,12Z-octadecadienoyl)-sn-glycero-3-phosphoethanolamine <=> Aminoethanol + 1-(9Z-octadecenoyl)-2-(9Z,12Z-octadecadienoyl)-sn-glycero-3-phosphoserine (rxn23684, EC 2.7.8.29)
- L-Serine + 1,2-(9Z,12Z,15Z-octadecatrienoyl)-sn-glycero-3-phosphoethanolamine <=> Aminoethanol + 1,2-(9Z,12Z,15Z-octadecatrienoyl)-sn-glycero-3-phosphoserine (rxn23685, EC 2.7.8.29)
- L-Serine + 1-20:0-2-18:2-phosphatidylethanolamine <=> Aminoethanol + 1-20:0-2-18:2-phosphatidylserine (rxn23686, EC 2.7.8.29)
- L-Serine + 1-(11Z-eicosenoyl)-2-(9Z,12Z-octadecadienoyl)-sn-glycero-3-phosphoethanolamine <=> Aminoethanol + 1-(11Z-eicosenoyl)-2-(9Z,12Z-octadecadienoyl)-sn-glycero-3-phosphoserine (rxn23687, EC 2.7.8.29)
- L-Serine + 1-20:0-2-18:3-phosphatidylethanolamine <=> Aminoethanol + 1-20:0-2-18:3-phosphatidylserine (rxn23688, EC 2.7.8.29)
- L-Serine + 1-(11Z-eicosenoyl)-2-(9Z,12Z,15Z-octadecatrienoyl)-sn-glycero-3-phosphoethanolamine <=> Aminoethanol + 1-(11Z-eicosenoyl)-2-(9Z,12Z,15Z-octadecadienoyl)-sn-glycero-3-phosphoserine (rxn23689, EC 2.7.8.29)
- L-Serine + 1-(11Z,14Z-eicosadienoyl)-2-(9Z,12Z-octadecadienoyl)-sn-glycero-3-phosphoethanolamine <=> Aminoethanol + 1-(11Z,14Z-eicosadienoyl)-2-(9Z,12Z-octadecatrienoyl)-sn-glycero-3-phosphoserine (rxn23690, EC 2.7.8.29)
- L-Serine + 1-(11Z,14Z-eicosadienoyl)-2-(9Z,12Z,15Z-octadecatrienoyl)-sn-glycero-3-phosphoethanolamine <=> Aminoethanol + 1-(11Z,14Z-eicosadienoyl)-2-(9Z,12Z,15Z-octadecadienoyl)-sn-glycero-3-phosphoserine (rxn23691, EC 2.7.8.29)
- L-Serine + 1-(11Z,14Z,17Z-eicosatrienoyl)-2-(9Z,12Z,15Z-octadecatrienoyl)-sn-glycero-3-phosphoethanolamine <=> Aminoethanol + 1-(11Z,14Z,17Z-eicosatrienoyl)-2-(9Z,12Z,15Z-octadecadienoyl)-sn-glycero-3-phosphoserine (rxn23692, EC 2.7.8.29)
- L-Serine + 1-22:0-2-18:3-phosphatidylethanolamine <=> Aminoethanol + 1-22:0-2-18:3-phosphatidylserine (rxn23694, EC 2.7.8.29)
- L-Serine + 1-24:0-2-18:2-phosphatidylethanolamine <=> Aminoethanol + 1-24:0-2-18:2-phosphatidylserine (rxn23695, EC 2.7.8.29)
- L-Serine + 1-24:0-2-18:3-phosphatidylethanolamine <=> Aminoethanol + 1-24:0-2-18:3-phosphatidylserine (rxn23696, EC 2.7.8.29)
- L-Serine + 1-(15Z-tetracosenoyl)-2-(9Z,12Z-octadecadienoyl)-sn-glycero-3-phosphoethanolamine <=> Aminoethanol + 1-(15Z-tetracosenoyl)-2-(9Z,12Z-octadecadienoyl)-sn-glycero-3-phosphoserine (rxn23697, EC 2.7.8.29)
- L-Serine + 1-(15Z-tetracosenoyl)-2-(9Z,12Z,15Z-octadecatrienoyl)-sn-glycero-3-phosphoethanolamine <=> Aminoethanol + 1-(15Z-tetracosenoyl)-2-(9Z,12Z,15Z-octadecadienoyl)-sn-glycero-3-phosphoserine (rxn23698, EC 2.7.8.29)
- L-Serine + H+ => CO2 + Aminoethanol (rxn24108, EC 4.1.1.-)
- H2O + phosphatidylethanolamine (18:0/18:1(9Z)) <=> H+ + Aminoethanol + 1-octadecanoyl,2-(9Z)-octadecenoyl-sn-glycerol 3-phosphate (rxn35196)
- H2O + phosphatidylethanolamine (18:0/18:2(9Z,12Z)) <=> H+ + Aminoethanol + 1-octadecanoyl,2-(9Z,12Z)-octadecadienoyl-sn-glycerol 3-phosphate (rxn35197)
- H2O + phosphatidylethanolamine (18:0/18:3(5Z,9Z,12Z)) <=> H+ + Aminoethanol + 1-octadecanoyl,2-(5Z,9Z,12Z)-octadecatrienoyl-sn-glycerol 3-phosphate (rxn35198)
- H2O + phosphatidylethanolamine (18:0/18:4(5Z,9Z,12Z,15Z)) <=> H+ + Aminoethanol + 1-octadecanoyl,2-(5Z,9Z,12Z,15Z)-octadecatetraenoyl-sn-glycerol 3-phosphate (rxn35199)
- H2O + phosphatidylethanolamine (18:1(11Z)/18:1(9Z)) <=> H+ + Aminoethanol + 1-(11Z)-octadecenoyl,2-(9Z)-octadecenoyl-sn-glycerol 3-phosphate (rxn35200)
- H2O + phosphatidylethanolamine (18:1(11Z)/18:2(9Z,12Z)) <=> H+ + Aminoethanol + 1-(11Z)-octadecenoyl,2-(9Z,12Z)-octadecadienoyl-sn-glycerol 3-phosphate (rxn35201)
- H2O + phosphatidylethanolamine (18:1(11Z)/18:3(5Z,9Z,12Z)) <=> H+ + Aminoethanol + 1-(11Z)-octadecenoyl,2-(5Z,9Z,12Z)-octadecatrienoyl-sn-glycerol 3-phosphate (rxn35202)
- H2O + phosphatidylethanolamine (18:1(11Z)/18:4(5Z,9Z,12Z,15Z)) <=> H+ + Aminoethanol + 1-(11Z)-octadecenoyl,2-(5Z,9Z,12Z,15Z)-octadecatetraenoyl-sn-glycerol 3-phosphate (rxn35203)
- H2O + phosphatidylethanolamine (18:1(9Z)/18:1(9Z)) <=> H+ + Aminoethanol + 1,2-di-(9Z)-octadecenoyl-sn-glycerol 3-phosphate (rxn35204)
- H2O + phosphatidylethanolamine (18:1(9Z)/18:2(9Z,12Z)) <=> H+ + Aminoethanol + 1-(9Z)-octadecenoyl,2-(9Z,12Z)-octadecadienoyl-sn-glycerol 3-phosphate (rxn35205)
- H2O + phosphatidylethanolamine (18:1(9Z)/18:3(5Z,9Z,12Z)) <=> H+ + Aminoethanol + 1-(9Z)-octadecenoyl,2-(5Z,9Z,12Z)-octadecatrienoyl-sn-glycerol 3-phosphate (rxn35206)
- H2O + phosphatidylethanolamine (18:1(9Z)/18:4(5Z,9Z,12Z,15Z)) <=> H+ + Aminoethanol + 1-(9Z)-octadecenoyl,2-(5Z,9Z,12Z,15Z)-octadecatetraenoyl-sn-glycerol 3-phosphate (rxn35207)
- H2O + phosphatidylethanolamine (18:2(9Z,12Z)/18:3(5Z,9Z,12Z)) <=> H+ + Aminoethanol + 1-(9Z,12Z)-octadecadienoyl,2-(5Z,9Z,12Z)-octadecatrienoyl-sn-glycerol 3-phosphate (rxn35208)
- L-Serine + phosphatidylethanolamine (dioctadecanoyl, n-C18:0) <=> Aminoethanol + phosphatidylserine (dioctadecanoyl, n-C18:0) (rxn37192, EC 2.7.8.29)
- L-Serine + 1,2-dipalmitoyl-phosphatidyl-ethanolamine <=> Aminoethanol + 1,2-dipalmitoyl-phosphatidylserine (rxn37193, EC 2.7.8.29)
- L-Serine + 1-(9Z,12Z-octadecadienoyl)-2-(9Z,12Z,15Z-octadecatrienoyl)-sn-glycero-3-phosphoethanolamine <=> Aminoethanol + 1-(9Z,12Z-octadecadienoyl)-2-(9Z,12Z,15Z-octadecatrienoyl)-sn-glycero-3-phosphoserine (rxn37852)
- L-Serine + 1-22:0-2-18:2-phosphatidylethanolamine <=> Aminoethanol + 1-22:0-2-18:2-phosphatidylserine (rxn37853)
- H2O + 1-Alkenylglycerophosphoethanolamines <=> H+ + Aminoethanol + 1-Alkenyl-phosphoglycerol (rxn41142)
- Glycerol + L-1-PHOSPHATIDYL-ETHANOLAMINE <=> Aminoethanol (rxn41549)
- H2O + CPD-571 <=> Aminoethanol + Long-Chain-Fatty-Acids (rxn42216, EC 3.5.1.60)
- L-1-PHOSPHATIDYL-ETHANOLAMINE + L-1-PHOSPHATIDYL-GLYCEROL <=> Aminoethanol + CARDIOLIPIN (rxn46166)
- H2O + 1-Alkyl-sn-glycero-3-phosphoethanolamine <=> H+ + Aminoethanol + 1-O-alkyl-sn-glycero-3-phosphate (rxn49024)
- H2O + H+ + N-(Long-chain-acyl)ethanolamine <=> Carboxylic acid + Aminoethanol (rxn49146)
- L-Serine + a 1,2-diacyl-sn-glycero-3-phosphoethanolamine <=> Aminoethanol + L-1-PHOSPHATIDYL-SERINE (rxn49799)
- H2O + (5Z,8Z,11Z,14Z,17Z-eicosapentaenoyl) ethanolamine <=> Aminoethanol + Eicosapentaenoic acid (rxn50402)
- H2O + N-(9Z-hexadecenoyl) ethanolamine <=> Aminoethanol + Palmitoleic acid (rxn50406)
- H2O + linoleoyl ethanolamide <=> Aminoethanol + Linoleate (rxn50407)
- Choline + 1-O-(1Z-alkenyl)-2-acyl-sn-glycero-3-phosphoethanolamine <=> Aminoethanol + 1-O-(1Z-alkenyl)-2-acyl-sn-glycero-3-phosphocholine (rxn50480)
- H2O + 1-O-(1Z-alkenyl)-2-acyl-sn-glycero-3-phosphoethanolamine <=> H+ + Aminoethanol + 1-O-(1Z-alkenyl)-2-acyl-sn-glycero-3-phosphate (rxn50485)
- H2O + 1-(9Z-octadecenoyl)-sn-glycero-3-phosphoethanolamine => H+ + Aminoethanol + 1-Acyl-sn-glycerol 3-phosphate (rxn50906)
- H2O + a 1-acyl-sn-glycero-3-phosphoethanolamine <=> H+ + Aminoethanol + 1-Acyl-sn-glycerol 3-phosphate (rxn50923)
- L-Serine + 1-hexadecanoyl-2-(4Z,7Z,10Z,13Z,16Z,19Z-docosahexaenoyl)-sn-glycero-3-phosphoethanolamine <=> Aminoethanol + 1-hexadecanoyl-2-(4Z,7Z,10Z,13Z,16Z,19Z-docosahexaenoyl)-sn-glycero-3-phosphoserine (rxn51398)
- L-Serine + 1-octadecanoyl-2-(4Z,7Z,10Z,13Z,16Z,19Z-docosahexaenoyl)-sn-glycero-3-phosphoethanolamine <=> Aminoethanol + 1-octadecanoyl-2-(4Z,7Z,10Z,13Z,16Z,19Z-docosahexaenoyl)-sn-glycero-3-phosphoserine (rxn51399)
- L-Serine + 1-(1Z-octadecenyl)-2-(4Z,7Z,10Z,13Z,16Z,19Z-docosahexaenoyl)-sn-glycero-3-phosphoethanolamine <=> Aminoethanol + 1-(1Z-octadecenyl)-2-(4Z,7Z,10Z,13Z,16Z,19Z-docosahexaenoyl)-sn-glycero-3-phospho-L-serine (rxn51400)
- L-Serine + 1-octadecanoyl-2-(5Z,8Z,11Z,14Z)-eicosatetraenoyl-sn-glycero-3-phosphoethanolamine <=> Aminoethanol + 1-octadecanoyl-2-(5Z,8Z,11Z,14Z)-eicosatetraenoyl-sn-glycero-3-phosphoserine (rxn51401)
- L-Serine + 1-(1Z-octadecenyl)-2-(9Z-octadecenoyl)-sn-glycero-3-phosphoethanolamine <=> Aminoethanol + 1-(1Z-octadecenyl)-2-(9Z-octadecenoyl)-sn-glycero-3-phospho-L-serine (rxn51411)
- L-Serine + 1-(1Z-octadecenyl)-2-(5Z,8Z,11Z,14Z- eicosatetraenoyl)-sn-glycero-3-phosphoethanolamine <=> Aminoethanol + 1-(1Z-octadecenyl)-2-(5Z,8Z,11Z,14Z-eicosatetraenoyl)-sn-glycero-3-phospho-L-serine (rxn51412)
- L-Serine + 1-O-(1Z-alkenyl)-2-acyl-sn-glycero-3-phosphoethanolamine <=> Aminoethanol + 1-O-(1Z-alkenyl)-2-acyl-sn-glycero-3-phospho-L-serine (rxn51414)
- Phosphatidylglycerol + a 1,2-diacyl-sn-glycero-3-phosphoethanolamine <=> Aminoethanol + a cardiolipin (rxn51637)
- H2O + Oleoylethanolamide <=> Aminoethanol + Oleate (rxn52013)
- H2O + Palmidrol <=> Aminoethanol + Palmitate (rxn52014)
- H2O + N-tetradecanoylethanolamine <=> Aminoethanol + Myristic acid (rxn52088)
- H2O + N-dodecanoylethanolamine <=> Aminoethanol + ddca (rxn52089)
- H2O + 1-16:0-lysoPE => H+ + Aminoethanol + 1-Palmitoylglycerol 3-phosphate (rxn53438)
- 1-acyl-sn-glycero-3-phosphoethanolamine (n-C14:0) <=> Aminoethanol + 1-tetradecanoyl-sn-glycero-2,3-cyclic phosphate (rxn54897)
- N-dodecanoyl-heptadecasphing-4-enine-1-phosphoethanolamine <=> Aminoethanol + N-dodecanoyl-heptadecasphing-4-enine-1,3-cyclic phosphate (rxn54899)
- an N-(acyl)-sphingosylphosphoethanolamine <=> Aminoethanol + an N-(acyl)-sphingosyl-1,3-cyclic phosphate (rxn54906)
- a 1-acyl-sn-glycero-3-phosphoethanolamine <=> Aminoethanol + a 1-acyl-sn-glycero-2,3-cyclic phosphate (rxn54915)
- H2O + N-(2-hydroxyethyl)octadecanamide <=> Aminoethanol + ocdca (rxn55402)
- H2O + N-docosanoyl-ethanolamine <=> Aminoethanol + Docosanoate (rxn55403)
- H2O + N-(15Z-tetracosenoyl)-ethanolamine <=> Aminoethanol + Nervonic acid (rxn55407)
Consumed in:
- Aminoethanol => NH3 + Acetaldehyde (rxn00539, EC 4.3.1.7)
- ATP + Aminoethanol <=> ADP + H+ + Phosphoethanolamine (rxn01071, EC 2.7.1.82)
- H2O + O2 + Aminoethanol => NH3 + H2O2 + Glycolaldehyde (rxn01072, EC 1.4.3.8)
- Acetaldehyde + Aminoethanol => Diethanolamine (rxn03682, EC 4.3.3.-)
- ATP + Citrate + Aminoethanol <=> PPi + AMP + O-citryl-ethanolamine (rxn21987)
- S-Adenosyl-L-methionine + Aminoethanol <=> S-Adenosyl-homocysteine + H+ + N-monomethylethanolamine (rxn24111, EC 2.1.1.-)
- Aminoethanol + CDPDIACYLGLYCEROL <=> CMP + H+ + L-1-PHOSPHATIDYL-ETHANOLAMINE (rxn48487)